Category: Class B1 (Secretin)
Organism: Homo sapiens
Source: GPCRdb, gpcr class

Members (14):
1. ADCYAP1R1, CALCR, CALCRL, CRHR2, GCGR, GHRHR, GIPR, GLP1R, GLP2R, PTH1R, PTH2R, SCTR, VIPR1, VIPR2